Organism: Homo sapiens
Source: LOCATE, location

Members (76):
- ABCD1, ABCD2, ABCD3, ABCD4, ACAA1, ACOT2, ACOT4, ACOT8, ACOX1, ACOX2, ACOX3, ACSL1, ACSL3, ACSL4, ACSL5, ACSL6, AGPS, AKAP11, ALOX15B, AMACR, ATM, BAAT, CAT, CPT1C, CRAT, CROT, DDO, DDX3X, DECR1, DECR2, DHRS4, ECH1, ECI2, EHHADH, EPHX2, FAM223A, FAR2, FDPS, GNPAT, GSTK1, HACL1, HAO1, HAO2, HMGCL, HMGCR, IDE, IDI1, NUDT12, PAOX, PAQR7
- PEX1, PEX10, PEX11A, PEX11B, PEX11G, PEX14, PEX16, PEX19, PEX2, PEX26, PEX5, PHLDA1, PHYH, PIPOX, PRDX5, PXMP4, PXT1, SCP2, SERHL, SLC25A17, SLC25A20, SLC27A2, SMOX, SOD1, TRIM37, XDH

Category: peroxisomes